Exosomes in Chronic Liver Disease Development and Their Potential Clinical Applications
Role of Exosomes in Chronic Liver Disease Development and Their Potential Clinical Applications. Chen Wang, et al. J Immunol Res. 2022;2022:1695802. PMC9106457, F5

The detailed mechanism of exosomes in hepatocellular carcinoma (HCC). Hepatoma carcinoma cells influence neighboring cells through exosomes and established tumorigenic microenvironment. On one hand, cancer cell-derived exosomes promote diffusion of tumor contents to normal cells, promote epithelial-mesenchymal transformation and tumor angiogenesis, and promote stellate cell activation that is related to liver fibrosis pathway. On the other hand, cancer cell-derived exosomes could present and deliver relevant information to activate the immune responses of the body or inhibit immune cell function to promote tumor immune-escape.

Candidate Homo sapiens genes, from OCR of the figure and alias matching: HLA-DRB1, H19, SMAD4, STAT6
